Versicolorin C (cpd22594) in ModelSEED biochemistry

formula C18H12O7, charge 0, mass 340.0; SMILES O=C1c2cc(O)cc(O)c2C(=O)c2c1cc1c(c2O)[C@@H]2CCO[C@@H]2O1; InChIKey BABJNKGTTYCTOO-ULCDLSAGSA-N

Synonyms: (3aS,12aR)-4,6-dihydroxy-5,10-dioxo-2,3,3a,5,10,12a-hexahydroanthra[2,3-b]furo[3,2-d]furan-8-olate; Versicolorin B; anthra(2,3-b)furo(3,2-d)furan-5,10-dione, 2,3,3a,12a-tetrahydro-4,6,8-trihydroxy-, (3aR,12aS)-rel-; anthra(2,3-b)furo(3,2-d)furan-5,10-dione, 2,3,3a,12a-tetrahydro-4,6,8-trihydroxy-, (3aS,12aR)-; anthra(2,3-b)furo(3,2-d)furan-5,10-dione, 2,3,3a,12a-tetrahydro-4,6,8-trihydroxy-, (3aS-cis)-; anthra(2,3-b)furo(3,2-d)furan-5,10-dione, 2,3,3a,12a-tetrahydro-4,6,8-trihydroxy-, cis-(+-)-; versicolorin B

KEGG C20575; MetaCyc CPD-10175; ChEBI 77951

Formed in:
- versiconal => H2O + Versicolorin C (rxn25621, EC 4.2.1.143)
- dihydrodemethylsterigmatocystin => Versicolorin C (rxn25628)
- Versiconal => H2O + Versicolorin C (rxn40211, EC 4.2.1.143)
Consumed in:
- NADPH + Versicolorin C => NADP + 3 H+ + anthra[2,3-b]furo[3,2-d]furan-5,10-dione, 3a,12a-dihydro-4,6,8-trihydroxy-, (3aS-cis)- (rxn25622)
- NADPH + O2 + H+ + Versicolorin C => 2 H2O + NADP + anthra[2,3-b]furo[3,2-d]furan-5,10-dione, 3a,12a-dihydro-4,6,8-trihydroxy-, (3aS-cis)- (rxn40270)
- NADP + Versicolorin C <=> NADPH + H+ + anthra[2,3-b]furo[3,2-d]furan-5,10-dione, 3a,12a-dihydro-4,6,8-trihydroxy-, (3aS-cis)- (rxn46181)